Investigation of reaction pathway
Triflic anhydride mediated synthesis of 3,4-dihydroquinazolines: a three-component one-pot tandem procedure. Christina L. Magyar, et al. Org Biomol Chem. ;17(34):7995-8000. PMC6767623, S3
